MNXR117201: tRNA (cytidine32/uridine32-2'-O)-methyltransferase

Reaction: S-adenosyl-L-homocysteine + a 2'-O-methylcytidine32 in tRNA + H(+) = S-adenosyl-L-methionine + a cytidine 32 in tRNA
Mass and charge balanced.
Compounds:
- S-adenosyl-L-homocysteine (MNXM1102167; chebi:57856), C14H20N6O5S, charge 0, SMILES NC1=NC=NC2=C1N=CN2[C@@H]1O[C@H](CSCC[C@H]([NH3+])C(=O)[O-])[C@@H](O)[C@H]1O
- a 2'-O-methylcytidine32 in tRNA (MNXM14311; metacycM:2-O-Methylcytidine-32-tRNAs), C10H13N3O11P2*2, charge -2, SMILES [*]OP(=O)([O-])OC[C@H]1O[C@@H](N2C=CC(N)=NC2=O)[C@H](OC)[C@@H]1OP(=O)([O-])O[*]
- H(+) (MNXM1; mnx:PROTON), H, charge 1, SMILES [H+]
- S-adenosyl-L-methionine (MNXM1363767; chebi:59789), C15H23N6O5S, charge 1, SMILES C[S+](CC[C@H]([NH3+])C(=O)[O-])C[C@H]1O[C@@H](N2C=NC3=C2N=CN=C3N)[C@H](O)[C@@H]1O
- a cytidine 32 in tRNA (MNXM16985; metacycM:Cytidine-32-tRNAs), C9H11N3O11P2*2, charge -2, SMILES [*]OP(=O)([O-])OC[C@H]1O[C@@H](N2C=CC(N)=NC2=O)[C@H](O)[C@@H]1OP(=O)([O-])O[*]
EC numbers: 2.1.1.200 (tRNA (cytidine(32)/uridine(32)-2'-O)-methyltransferase); 2.1.1.205 (tRNA (cytidine(32)/guanosine(34)-2'-O)-methyltransferase)

The same reaction in each source database:
- MetaCyc RXN-11866: S-adenosyl-L-methionine + a cytidine 32 in tRNA => a 2'-O-methylcytidine32 in tRNA + S-adenosyl-L-homocysteine + H+
- ModelSEED rxn22201 (tRNA (cytidine32/uridine32-2'-O)-methyltransferase; RXN-11866.c; S-adenosyl-L-methionine:tRNA (cytidine32/uridine32-2'-O)-methyltransferase; TrMet(Xm32); TrmJ; YfhQ; tRNA:Cm32/Um32 methyltransferase): S-Adenosyl-L-methionine + Cytidine-32-tRNAs = S-Adenosyl-homocysteine + H+ + 2-O-Methylcytidine-32-tRNAs
